Organism: Homo sapiens

Regulation collected from pathway and interaction resources:
AR (Androgen receptor) regulates transcription of [this gene product] [HTRIdb; PMID 20610535]
Binding partners, no direction known: NEB [HINT, Lit-BM-17; PMID 30986853, 23414517]; NRAP [HINT, HPRD, IntAct; PMID 30986853, 12692149, 23414517]; RCHY1 [HuRI, IntAct; PMID 25416956, 32296183]

Intercellular roles and location: intracellular

Target: KLHL41
Identifier: O60662
Protein name: Kelch-like protein 41